# GYS2 deficiency
KEGG variant 2998v1, Homo sapiens
Type: Loss of function
Gene: GYS2  glycogen [starch] synthase, liver

## Variations
  mutations; OmimVar: 138571

## Networks
  Glycogen metabolism (nt06017)

## Diseases
  Glycogen storage disease type 0a (H01950)

## References
  Orho M et al. Mutations in the liver glycogen synthase gene in children with hypoglycemia due to glycogen storage disease type 0. J Clin Invest 102:507-15 (1998) PMID:9691087
